# Pirlindole hydrochloride
KEGG drug D08393
Also called: Implementor (TN)

[Properties]
Formula: C15H18N2. HCl
Exact mass: 262.1237
Mol weight: 262.78

[Efficacy]
Antidepressant, Monoamine oxidase A (MAO-A) inhibitor

[Targets]
MAOA

[Pathways of the targets]
Glycine, serine and threonine metabolism (hsa00260)
Arginine and proline metabolism (hsa00330)
Histidine metabolism (hsa00340)
Tyrosine metabolism (hsa00350)
Phenylalanine metabolism (hsa00360)
Tryptophan metabolism (hsa00380)
Drug metabolism - cytochrome P450 (hsa00982)
Serotonergic synapse (hsa04726)
Dopaminergic synapse (hsa04728)

[Class]
Neuropsychiatric agent
DG01568  MAO inhibitor
DG01558  Monoamine oxidase A inhibitor

[Classification]
Drug groups > Neuropsychiatric agent > DG01568  MAO inhibitor > DG01558  Monoamine oxidase A inhibitor > DG01277  Pirlindole
Target-based classification of drugs > Enzymes > Oxidoreductases (EC1) > Amine oxidases > MAOA

[Comment]
Chemical structure group: DG01277

[Cross-references]
CAS: 16154-78-2
PubChem: 96025079
LigandBox: D08393
